Pathway: AMP biosynthesis via de novo pathway
Organism: Bifidobacterium longum (strain DJO10A)

Class: Purine metabolism

Sub-pathway: AMP from IMP
Step 1 of 2: Adenylosuccinate synthetase, gene purA (BLD_1347), UniProt B3DNT3, EC 6.3.4.4
  IMP + L-aspartate + GTP = N(6)-(1,2-dicarboxyethyl)-AMP + GDP + phosphate + 2 H(+) [RHEA:15753]
  Cofactors: Mg(2+)
  Location: Cytoplasm
  Evidence for the pathway: by sequence model
